Organism: Streptococcus equi subsp. zooepidemicus (strain MGCS10565)

Sub-pathway: UMP from uracil
Step 1 of 1: Uracil phosphoribosyltransferase, gene upp (Sez_1615), UniProt B4U4M9, EC 2.4.2.9
  UMP + diphosphate = 5-phospho-alpha-D-ribose 1-diphosphate + uracil [RHEA:13017]
  Cofactors: Mg(2+)
  Regulation: Allosterically activated by GTP.
  Function: Catalyzes the conversion of uracil and 5-phospho-alpha-D-ribose 1-diphosphate (PRPP) to UMP and diphosphate.
  Evidence for the pathway: by sequence model

Sub-pathway: UMP from uridine
Step 1 of 1: Uridine kinase, gene udk (Sez_0672), UniProt B4U220, EC 2.7.1.48
  uridine + ATP = UMP + ADP + H(+) [RHEA:16825]
  cytidine + ATP = CMP + ADP + H(+) [RHEA:24674]
  Location: Cytoplasm
  Evidence for the pathway: by sequence model

Pathway: UMP biosynthesis via salvage pathway (pyrimidine metabolism) in Streptococcus equi subsp. zooepidemicus (strain MGCS10565).
